MNXR122549: RXN-8921.c

Reaction: CO2 + (2E)-geranylhydroquinone = 3-geranyl-4-hydroxybenzoate
Not balanced or not checked.
Compounds:
- CO2 (MNXM13; chebi:16526), CO2, charge 0, SMILES O=C=O
- (2E)-geranylhydroquinone (MNXM3603; chebi:24233), C16H22O2, charge 0, SMILES CC(C)=CCC/C(C)=C/CC1=C(O)C=CC(O)=C1
- 3-geranyl-4-hydroxybenzoate (MNXM3841; chebi:60878), C17H21O3, charge -1, SMILES CC(C)=CCC/C(C)=C/CC1=C(O)C=CC(C(=O)[O-])=C1

The same reaction in each source database:
- MetaCyc RXN-8921: 3-geranyl-4-hydroxybenzoate => geranylhydroquinone + CO2
- ModelSEED rxn25234 (RXN-8921.c): Geranyl-hydroxybenzoate = CO2 + Geranylhy droquinone
